Ltn1 (MGI:MGI:1926163)
GO-CAM causal activity model. Organism: Mus musculus.

Annotated activities:
- Ltn1 has ubiquitin protein ligase activity [PMID 19196968]